Zymomonas mobilis ZM4 (BioModels BIOMD0000001088): Porphyrin and chlorophyll metabolism
Organism: Zymomonas mobilis
16 reactions and 15 genes.
The model assigns no subsystems; reactions are grouped by the KEGG pathway of their KEGG reaction, so a group may be only a fragment of its pathway.

1. ferrochelatase, EC 4.99.1.1
   Protoporphyrin; Protoporphyrin IX; Porphyrinogen IX + Fe2+; Fe(II); Ferrous ion; Iron(2+) => Heme; Haem; Protoheme; Heme B; Protoheme IX + 2 H+;Hydron  (cytoplasm)
   Genes: P57779

2. 5-aminolevulinate synthase, EC 2.3.1.37
   Glycine; Aminoacetic acid; Gly + H+;Hydron + Succinyl-CoA; Succinyl coenzyme A => CoA; Coenzyme A; CoA-SH + CO2; Carbon dioxide + 5-Aminolevulinate; 5-Amino-4-oxopentanoate; 5-Amino-4-oxovaleric acid  (cytoplasm)
   Genes: Q5NN88

3. porphobilinogen synthase, EC 4.2.1.24
   2 5-Aminolevulinate; 5-Amino-4-oxopentanoate; 5-Amino-4-oxovaleric acid => 2 H2O;Water + H+;Hydron + Porphobilinogen  (cytoplasm)
   Genes: Q5NLA7

4. hydroxymethylbilane synthase, EC 2.5.1.61
   H2O;Water + 4 Porphobilinogen => 4 Ammonia; NH3 + Hydroxymethylbilane  (cytoplasm)
   Genes: Q5NL83

5. uroporphyrinogen-III synthase, EC 4.2.1.75
   Hydroxymethylbilane => H2O;Water + Uroporphyrinogen III  (cytoplasm)
   Genes: Q5NL84

6. uroporphyrin-III C-methyltransferase, EC 2.1.1.107
   2 S-Adenosyl-L-methionine; S-Adenosylmethionine; AdoMet; SAM + Uroporphyrinogen III => 2 S-Adenosyl-L-homocysteine; S-Adenosylhomocysteine + H+;Hydron + Precorrin 2; Dihydrosirohydrochlorin  (cytoplasm)
   Genes: Q5NRM4 or Q5NN15

7. uroporphyrinogen decarboxylase, EC 4.1.1.37
   4 H+;Hydron + Uroporphyrinogen III => 4 CO2; Carbon dioxide + Coproporphyrinogen III  (cytoplasm)
   Genes: Q5NKY8

8. coproporphyrinogen III oxidase, EC 1.3.3.3
   Oxygen; + 2 H+;Hydron + Coproporphyrinogen III => 2 H2O;Water + 2 CO2; Carbon dioxide + Protoporphyrinogen IX  (cytoplasm)
   Genes: Q5NNY5

9. oxygen-independent coproporphyrinogen III oxidase, EC 1.3.99.22
   2 S-Adenosyl-L-methionine; S-Adenosylmethionine; AdoMet; SAM + Coproporphyrinogen III => 2 CO2; Carbon dioxide + 2 L-Methionine; Methionine; L-2-Amino-4methylthiobutyric acid + Protoporphyrinogen IX + 2 5'-Deoxyadenosine  (cytoplasm)
   Genes: Q5NRL8 or Q5NMS2

10. bacterioferritin, EC 1.16.3.1
   Oxygen; + 4 H+;Hydron + 4 Fe2+; Fe(II); Ferrous ion; Iron(2+) => 2 H2O;Water + 4 Fe3+; Fe(III); Ferric ion; Iron(3+)  (cytoplasm)
   Genes: Q5NM50 or Q5NMM6

11. glutamyl-tRNA reductase, EC 1.2.1.70
   NADPH; TPNH; Reduced nicotinamide adenine dinucleotide phosphate + H+;Hydron + L-Glutamyl-tRNA(Glu) <=> NADP+; NADP; Nicotinamide adenine dinucleotide phosphate; beta-Nicotinamide adenine dinucleotide phosphate; TPN; Triphosphopyridine nucleotide; beta-NADP+ + tRNA(Glu) + (S)-4-Amino-5-oxopentanoate;L-Glutamate 1-semialdehyde  (cytoplasm)

12. glutamyl-tRNA synthetase, EC 6.1.1.17
   ATP; Adenosine 5'-triphosphate + L-Glutamate; L-Glutamic acid; L-Glutaminic acid; Glutamate + tRNA(Glu) <=> Diphosphate; Diphosphoric acid; Pyrophosphate; Pyrophosphoric acid; PPi + AMP; Adenosine 5'-monophosphate; Adenylic acid; Adenylate; 5'-AMP; 5'-Adenylic acid; 5'-Adenosine monophosphate; Adenosine 5'-phosphate + L-Glutamyl-tRNA(Glu)  (cytoplasm)
   Genes: Q5NP36 or Q5NL22

13. glutamate-1-semialdehyde 2,1-aminomutase, EC 5.4.3.8
   5-Aminolevulinate; 5-Amino-4-oxopentanoate; 5-Amino-4-oxovaleric acid <=> (S)-4-Amino-5-oxopentanoate;L-Glutamate 1-semialdehyde  (cytoplasm)

14. precorrin-2 dehydrogenase, EC 1.3.1.76
   NAD+; NAD; Nicotinamide adenine dinucleotide; DPN; Diphosphopyridine nucleotide; Nadide; beta-NAD+ + Precorrin 2; Dihydrosirohydrochlorin => NADH; DPNH; Reduced nicotinamide adenine dinucleotide + H+;Hydron + Sirohydrochlorin  (cytoplasm)
   Genes: Q5NRM4

15. sirohydrochlorin ferrochelatase, EC 4.99.1.4
   Sirohydrochlorin + Fe2+; Fe(II); Ferrous ion; Iron(2+) => 3 H+;Hydron + Siroheme  (cytoplasm)
   Genes: Q5NRM4

16. uroporphyrinogen decarboxylase, EC 4.1.1.37
   Uroporphyrinogen I => 4 CO2; Carbon dioxide + 4 H+;Hydron + Coproporphyrinogen I  (cytoplasm)
   Genes: Q5NKY8

Genes: Q5NN88, Q5NL83, Q5NL84, Q5NRM4, Q5NN15, Q5NKY8, Q5NNY5, P57779, Q5NLA7, Q5NRL8, Q5NMS2, Q5NM50, Q5NMM6, Q5NP36, Q5NL22